Overlay of the insulin-like growth factor-1 (IGF-1) signaling pathway with microarray data for comparison of very small embryonic-like stem cells (VSELs) with hematopoietic stem cells (HSCs)
Genome-wide analysis of murine bone marrow-derived very small embryonic-like stem cells reveals that mitogenic growth factor signaling pathways play a crucial role in the quiescence and ageing of these cells. KATARZYNA MIERZEJEWSKA, et al. Int J Mol Med. 2013 Aug;32(2):281-290. PMC3776718, F3

Overlay of the insulin-like growth factor-1 (IGF-1) signaling pathway with microarray data for comparison of very small embryonic-like stem cells (VSELs) with hematopoietic stem cells (HSCs). Relative expression is depicted as fold-change in gene expression. Fold-changes in gene expression between VSELs and HSCs are shown below the indicated genes. The canonical IGF-1 signaling pathway was built using ingenuity pathway analysis (IPA) software version 8.7.

Text mining of the figure suggests these Homo sapiens genes: IGF1, GRB2, NEDD4, JAK2, IGF1R, STAT3, BAD, SRF, SOCS3
